OR51I1 (olfactory receptor, family 51, subfamily I, member 1)
Signalling relations curated in SPIKE. Organism: Homo sapiens.

Member of: Olfactory receptors-F51 (family)